RNF208 (ring finger protein 208)
Signalling relations curated in SPIKE. Organism: Homo sapiens.

- Interacts with: DAZAP2 (Y2H) [PMID 16189514]